Synthesis, secretion, and deacylation of Ghrelin

Organism: Homo sapiens
Source: Reactome R-HSA-422085; GO: peptide hormone processing (GO:0016486)

Ghrelin is a peptide hormone of 28 amino acid residues which is acylated at the serine-3 of the mature peptide. Ghrelin is synthesized in several tissues: X/A-like cells of the gastric mucosa (the major source of ghrelin), hypothalamus, pituitary, adrenal gland, thyroid, breast, ovary, placenta, fallopian tube, testis, prostate, liver, gall bladder, pancreas, fat tissue, human lymphocytes, spleen, kidney, lung, skeletal muscle, myocardium, vein and skin. Ghrelin binds the GHS-R1a receptor present in hypothalamus pituitary, and other tissues. Binding causes appetite stimulation and release of growth hormone. Levels of circulating ghrelin rise during fasting, peak before a meal, and fall according to the calories ingested.
Preproghrelin is cleaved to yield proghrelin which is then acylated by ghrelin O-acyltransferase to yield octanoyl ghrelin and decanoyl ghrelin. Only octanoyl ghrelin is able to bind and activate the GHS-R1a receptor. Unacylated ghrelin (des-acyl ghrelin) is also present in plasma but its function is controversial.
Acyl proghrelin is cleaved by prohormone convertase 1/3 to yield the mature acyl ghrelin and C-ghrelin. Secretion of ghrelin is inhibited by insulin, growth hormone (somatotropin), leptin, glucose, glucagon, and fatty acids. Secretion is stimulated by insulin-like growth factor-1 and muscarinic agonists.
In the bloodstream acyl ghrelin is deacylated by butyrylcholinesterase and platelet-activating factor acetylhydrolase. Other enzymes may also deacylate acyl ghrelin.
References, PMID: 19280057, 18396350

Part of: Peptide hormone metabolism

Steps in order:

Reaction 1: Expression of Preproghrelin
Reaction: GHRL gene [nucleoplasm] → Preproghrelin and prepro-des-Gln14-ghrelin [endoplasmic reticulum lumen]
Activators (+): KLF4 [nucleoplasm]
Inhibited by: CRHR2:UCN(83-122) [plasma membrane]
The ghrelin gene is transcribed and spliced to yield two variants: isoform 1 encodes full-length preproghrelin and isoform 2 encodes des-acyl-Gln14 preproghrelin, which is missing glutamine at position 14 of the mature peptide. Des-acyl-Gln14 ghrelin is found in rodents but is present in negligible quantities in humans. Somatostatin and leptin inhibit ghrelin mRNA levels. Estrogen increases ghrelin mRNA levels. The KLF4 transcription factor binds the ghrelin promoter and activates transcription. Putative binding sites for other transcription factors have been identified but their functions have not been demonstrated.
As inferred from rat homologues, Urocortin (UCN) binds the CRHR2 (CRF2) receptor and reduces levels of preproghrelin mRNA in the gastric body, causing reduced secretion of ghrelin (Yakabi et al. 2011).
Where:
  Preproghrelin and prepro-des-Gln14-ghrelin = any of GHRL-2, GHRL-1
  CRHR2:UCN(83-122) = complex of UCN(83-122), CRHR2
References, PMID: 19327128, 19280057, 12050285, 10604470, 15142980, 15604212, 18396350
Next: step 2

Reaction 2: Cleavage of the signal peptide of Preproghrelin
Reaction: Preproghrelin and prepro-des-Gln14-ghrelin → Proghrelin and Pro-des-Gln14-ghrelin
Location: endoplasmic reticulum lumen
Enzyme or catalyst: Signal Peptidase [endoplasmic reticulum membrane], serine-type endopeptidase activity (EC 3.4.21.-)
The N-terminal 23 amino acid residues are cleaved from preproghrelin by the signal peptidase complex. The products are proghrelin (94 amino acid residues) or des-acyl-Gln14 proghrelin (93 amino acid residues), depending on the variant of the mRNA that was translated.
Where:
  Proghrelin and Pro-des-Gln14-ghrelin = any of GHRL(24-116), GHRL(24-117)
  Signal Peptidase = complex of SPCS2, SEC11A, SPCS1, SPCS3, SEC11C
References, PMID: 19280057, 18396350
Next: step 4, step 3

Reaction 3: Ghrelin O-acyltransferase decanoylates Proghrelin
Reaction: GHRL(24-117) + DECA → DecS-GHRL-1(24-117)
Location: endoplasmic reticulum lumen
Enzyme or catalyst: MBOAT4 [endoplasmic reticulum membrane], obsolete O-acyltransferase activity (EC 2.3.1)
Proghrelin is decanoylated by ghrelin O-acyltransferase (GOAT/MBOAT4), an enzyme present in the endoplasmic reticulum membrane which both transports the decanoic acid substrate and condenses it on the hydroxyl group of serine-3 of the mature protein. The most common acylated form of ghrelin is octanoyl ghrelin but decanoyl ghrelin is also detected in plasma. GOAT is able to use substrates up to tetradecanoic acid. Ghrelin is the only protein known to undergo such a modification.
Where:
  DECA = decanoate
  DecS-GHRL-1(24-117): with O-decanoyl-L-serine at 26
References, PMID: 19628676, 19280057, 18443287, 12414809, 18396350
Next: step 5

Reaction 4: Ghrelin O-acyltransferase octanoylates Proghrelin
Reaction: GHRL(24-117) + octanoic acid → O-octanoyl-L-serine-GHRL-1(24-117)
Location: endoplasmic reticulum lumen
Enzyme or catalyst: MBOAT4 [endoplasmic reticulum membrane], obsolete O-acyltransferase activity (EC 2.3.1)
Proghrelin is octanoylated by ghrelin O-acyltransferase (GOAT/MBOAT4), an enzyme present in the endoplasmic reticulum membrane which both transports the octanoic acid substrate and condenses it on the hydroxyl group of serine-3 of the mature protein. The most common acylated form of ghrelin is octanoyl ghrelin but decanoyl ghrelin is also detected. Ghrelin is the only protein known to undergo such a modification.
Where:
  O-octanoyl-L-serine-GHRL-1(24-117): with O-octanoyl-L-serine at 26
References, PMID: 19628676, 19280057, 18443287, 12414809, 18396350
Next: step 5

Reaction 5: PCSK1 hydrolyzes acyl Proghrelin to acyl Ghrelin
Reaction: Acyl Proghrelin → Acyl Ghrelin + GHRL(52-117)
Location: secretory granule lumen
Enzyme or catalyst: PC1:calcium cofactor, serine-type endopeptidase activity (EC 3.4.21.-)
Acyl proghrelin is cleaved by prohormone convertase 1/3 (PC1/3) to yield acyl ghrelin (the N-terminal fragment) and C-ghrelin (the C-terminal fragment). Transfection experiments show that PC1/3 is sufficient to generate acyl ghrelin of 28 amino acid residues (acyl ghrelin-28). Acyl ghrelin of 27 amino acid residues (acyl ghrelin-27) can also be detected in plasma. How acyl ghrelin-27 is generated remains undetermined but it is speculated to derive from the cleavage of arginine-28 from the C-terminus of ghrelin by a carboxypeptidase B-like enzyme.
Where:
  Acyl Proghrelin = any of DecS-GHRL-1(24-117), O-octanoyl-L-serine-GHRL-1(24-117)
  Acyl Ghrelin = any of DecS-GHRL-1(24-50), DecS-GHRL-1(24-51), O-octanoyl-L-serine-GHRL-1(24-50), O-octanoyl-L-serine-GHRL-1(24-51)
  DecS-GHRL-1(24-50): with O-decanoyl-L-serine at 26
  DecS-GHRL-1(24-51): with O-decanoyl-L-serine at 26
  O-octanoyl-L-serine-GHRL-1(24-50): with O-octanoyl-L-serine at 26
  O-octanoyl-L-serine-GHRL-1(24-51): with O-octanoyl-L-serine at 26
  PC1:calcium cofactor = complex of Ca2+, PCSK1
References, PMID: 19628676, 19280057, 18396350
Next: step 6

Reaction 6: Acyl Ghrelin and C-Ghrelin are secreted
Reaction: Acyl Ghrelin [secretory granule lumen] + GHRL(52-117) [secretory granule lumen] → Acyl Ghrelin [extracellular region] + GHRL(52-117) [extracellular region]
Activators (+): IGF1 [extracellular region]
Inhibited by: Glc [extracellular region] | LEP [extracellular region] | FAs [extracellular region] | GCG(53-81) [extracellular region] | Insulin [extracellular region] | GH1 [extracellular region]
Acyl ghrelin and C-ghrelin are secreted from secretory granules into the bloodstream. Five forms of acyl ghrelin have been detected: octanoyl ghrelin-28, decanoyl ghrelin-28, octanoyl ghrelin-27, decanoyl ghrelin-27, and decenoyl ghrelin-28. Unacylated ghrelin (des-acyl ghrelin) occurs at higher levels than acyl ghrelin however its function and mechanism of generation are controversial. The function, if any, of C-ghrelin is also unknown.
Secretion of ghrelin is stimulated by insulin-like growth factor-1 and muscarinic agonists; Secretion is inhibited by insulin, somatotropin, leptin, glucose, glucagon, and fatty acids. Carbohydrates have more inhibitory effect than fat does. The mechanisms by which the regulation is effected are unknown.
Fatty acids inhibit the secretion of ghrelin by an unknown mechanism. Fatty acids have less effect than carbohydrates do.
Where:
  Glc = D-glucopyranose
  FAs = fatty acid
  Insulin = complex of 2xHC-INS(25-54), 4xHC-INS(90-110)
  2xHC-INS(25-54): with L-cystine (cross-link) at 31, L-cystine (cross-link) at 43
  4xHC-INS(90-110): with L-cystine (cross-link) at 95, L-cystine (cross-link) at 109, L-cystine (cross-link) at 96
References, PMID: 11600536, 19280057, 12553549, 11089560, 12354137, 17595255, 11756331, 15126574, 14599721, 18396350
Next: step 7, step 8
Leads on, in another pathway, to: GHSR is a receptor for ghrelin (in Peptide ligand-binding receptors)

Reaction 7: Platelet-activating factor acetylhydrolase (PLA2G7) hydrolyzes acyl Ghrelin
Reaction: Acyl Ghrelin → Des-acyl Ghrelin
Location: extracellular region
Enzyme or catalyst: PLA2G7, hydrolase activity, acting on ester bonds (EC 3.1)
The majority of circulating ghrelin is not acylated (des-acyl ghrelin). Acyl ghrelin can be deacylated in the bloodstream by butyrylcholinesterase and platelet-activating factor acetylhydrolase, which are associated with circulating lipids. Other enzymes may also have this capability. It is unknown if a portion of des-acyl ghrelin in the bloodstream is generated by direct synthesis and secretion.
Where:
  Des-acyl Ghrelin = any of GHRL(24-50), GHRL(24-51)
References, PMID: 19280057, 17289852, 18396350

Reaction 8: Butyrylcholinesterase hydrolyzes acyl Ghrelin
Reaction: Acyl Ghrelin → Des-acyl Ghrelin
Location: extracellular region
Enzyme or catalyst: Butyrylcholinesterase, hydrolase activity, acting on ester bonds (EC 3.1)
The majority of circulating ghrelin is not acylated (des-acyl ghrelin). Acyl ghrelin can be deacylated in the bloodstream by butyrylcholinesterase and platelet-activating factor acetylhydrolase, which are associated with circulating lipids. Other enzymes may also have this capability. It is unknown if a portion of des-acyl ghrelin in the bloodstream is generated by direct synthesis and secretion.
Where:
  Butyrylcholinesterase = any of BCHE, ACHE
References, PMID: 19280057, 17289852, 15256494, 18396350

Genes (19): ACHE, BCHE, CRHR2, GCG, GH1, GHRL, IGF1, INS, KLF4, LEP, MBOAT4, PCSK1, PLA2G7, SEC11A, SEC11C, SPCS1, SPCS2, SPCS3, UCN